# UgpR regulon

Organism: Thermotoga maritima MSB8
Source: RegPrecise 3
Regulator type: Transcription factor
Regulation mode: repressor
Size: 6 genes in 1 operons
Method: comparative genomics reconstruction; positions are relative to the first gene's start codon

Regulated operons:
Operon ugpR-ugpE-ugpF-ugpG-TM1852-mnnA
  Site: ATATGTAAGCGCTTACAGGA at -30 (score 6.5)
  ugpR (TM1856): Predicted regulator of alpha-mannoside utilization, LacI family
  ugpE (TM1855): Predicted alpha-mannoside ABC transporter, substrate binding protein
  ugpF (TM1854): Predicted alpha-mannoside ABC transporter, permease protein 1
  ugpG (TM1853): Predicted alpha-mannoside ABC transporter, permease protein 2
  TM1852: Predicted glycosylase, COG2152
  mnnA (TM1851): Alpha-mannosidase (EC 3.2.1.24)

Biological process: Possibly alpha-mannosides utilization
Regulator family: LacI
Regulator locus tag: TM1856
Regulog: UgpR - Thermotogales
